Interstrand crosslinks can be repaired by replication-independent (left) and replication-dependent (right) mechanisms
Drugging the Cancers Addicted to DNA Repair. Jac A. Nickoloff, et al. J Natl Cancer Inst. 2017 Nov;109(11):djx059. PMC5436301, F2

Interstrand crosslinks can be repaired by replication-independent (left) and replication-dependent (right) mechanisms. Both repair pathways involve dual incisions, translesion synthesis across the crosslinked segment, and nucleotide excision repair (NER) to remove the incised crosslink. Replication-dependent interstrand crosslink (ICL) repair also involves homologous recombination (HR). When forks converge on an ICL, BRCA1 and RAD51 protect the stalled fork, and the Fanconi anemia (FA) repair pathway repairs the crosslink. FA repair is initiated by the ubiqutination of FANCD2, which recruits nucleases XPF, MUS81/EME1, and SLX1 to incise the crosslink, followed by translesion synthesis across the lesion, NER to remove the lesion, and HR to repair the replication fork. Both mechanisms are error free, except for mutations that may be introduced by translesion synthesis polymerases. DSB = double-strand break; FA = Fanconi anemia; HR = homologous recombination; ICL = interstrand crosslink; NER = nucleotide excision repair; TC-NER = transcription-coupled NER.

Candidate Homo sapiens genes, from OCR of the figure and alias matching: BRCA1, FANCM, FAAP24, ATR, FANCI, SLX4, POLK, REV1
